L-cysteinyl-[PqsD protein] (cpd42319) in ModelSEED biochemistry

Formed in:
- H+ + Malonyl-CoA + S-anthraniloyl-L-cysteinyl-[PqsD protein] <=> CO2 + (2-aminobenzoyl)acetyl-CoA + L-cysteinyl-[PqsD protein] (rxn50829)
Consumed in:
- Anthranilyl-CoA + L-cysteinyl-[PqsD protein] <=> CoA + S-anthraniloyl-L-cysteinyl-[PqsD protein] (rxn52966)